Regulated entity: Non-structural protein 2
Type: protein
Organism: Severe acute respiratory syndrome-related coronavirus
Identifier: P0C6X7-PRO_0000037310
Protein name: Replicase polyprotein 1ab

Curated causal relations that act on it:
FGFR1 (Fibroblast growth factor receptor 1) down-regulates the activity of Non-structural protein 2 (Replicase polyprotein 1ab, Severe acute respiratory syndrome-related coronavirus) by chemical inhibition.
  Evidence (PMID 18620382; Homo sapiens): Pyrimidine 13 showed good potency against all the human VEGFR receptors with an IC50 of 10, 30, and 47 nM for VEGFR-1, -2, and -3, respectively. Significant activity was also seen against the closely related tyrosine receptor kinases PDGFRβ, c-Kit, FGF-R1, and c-fms with IC50's of 84, 74, 140, and 146 nM, respectively.